EC 1.1.1.B57: 1-tetralone reductase [NADPH] (BRENDA)
Synonyms: ADHII, MGG_02252, PAE2687, PyAeADHII, T4HNR, tetrahydroxynaphthalene reductase

Vitale, A.; Rosso, F.; Barbarisi, A.; Labella, T.; D'Auria, S. Properties and evolution of an alcohol dehydrogenase from the Crenarchaeota Pyrobaculum aerophilum (2010), Gene, 461, 26-31.
Organisms: Pyrobaculum aerophilum, Pyrobaculum aerophilum DSM 7523
Protein: PAE2687 (Q8ZUP0) [Pyrobaculum aerophilum, Pyrobaculum aerophilum DSM 7523]
Substrates and products: 3,4-dihydro-1(2H)-naphthalenone + NADPH + H+ -> 1,2,3,4-tetrahydronaphthalen-1-ol + NADP+ (3,4-dihydro-1(2H)-naphthalenone i.e. alpha-tetralone. The enzyme does not show activity on a large number of alcohols, aldehydes or ketones. It is active only with alpha-tetralone as substrate) [Pyrobaculum aerophilum, Pyrobaculum aerophilum DSM 7523]
Metals and ions: Zn2+ (important for activity) [Pyrobaculum aerophilum]
Inhibitors (-): EDTA (1 mM, 20% decrease in activity) [Pyrobaculum aerophilum]
KM: 2.4 mM for 3,4-dihydro-1(2H)-naphthalenone (95°C, pH 7.5) [Pyrobaculum aerophilum]
kcat: 1719 s-1 for 3,4-dihydro-1(2H)-naphthalenone (95°C, pH 7.5) [Pyrobaculum aerophilum]
Specific activity: 3 µmol/min/mg (60°C, pH 7.5) [Pyrobaculum aerophilum]; 50 µmol/min/mg (95°C, pH 7.5) [Pyrobaculum aerophilum]
Subunits: x * 38580, calculated from sequence [Pyrobaculum aerophilum]; x * 40000, SDS-PAGE [Pyrobaculum aerophilum]
Molecular weight: 38580 Da (x * 38580, calculated from sequence) [Pyrobaculum aerophilum]; 40000 Da (x * 40000, SDS-PAGE) [Pyrobaculum aerophilum]
Temperature optimum: 95 °C (reaction rate increases with temperature up to 95°C) [Pyrobaculum aerophilum]
Stability: Zn2+ is not essential for structural stability of the enzyme [Pyrobaculum aerophilum]
Cloning: overexpression in Escherichia coli [Pyrobaculum aerophilum]
Names used: PAE2687 (locus name) [Pyrobaculum aerophilum]; PyAeADHII [Pyrobaculum aerophilum]

Vitale, A.; Thorne, N.; Lovell, S.; Battaile, K.P.; Hu, X.; Shen, M.; D'Auria, S.; Auld, D.S. Physicochemical characterization of a thermostable alcohol dehydrogenase from Pyrobaculum aerophilum (2013), PLoS One, 8, e63828.
Organisms: Pyrobaculum aerophilum, Pyrobaculum aerophilum DSM 7523
Protein: PAE2687 (Q8ZUP0) [Pyrobaculum aerophilum, Pyrobaculum aerophilum DSM 7523]
Substrates and products: 1-tetralone + NADPH + H+ -> 1-tetralol + NADP+ [Pyrobaculum aerophilum, Pyrobaculum aerophilum DSM 7523]
Cofactors: NADPH [Pyrobaculum aerophilum]
Inhibitors (-): 1-[2-(diphenylmethoxy)ethyl]-4-[(2E)-3-phenylprop-2-en-1-yl]piperazine (i.e. GBR12783) [Pyrobaculum aerophilum]; 1-[2-[bis(4-fluorophenyl)methoxy]ethyl]-4-[(2E)-3-phenylprop-2-en-1-yl]piperazine [Pyrobaculum aerophilum]; 1-[bis(4-fluorophenyl)methyl]-4-[(2E)-3-phenylprop-2-en-1-yl]piperazine (i.e. flunarizine) [Pyrobaculum aerophilum]
IC50: 0.01 mM for 1-[2-[bis(4-fluorophenyl)methoxy]ethyl]-4-[(2E)-3-phenylprop-2-en-1-yl]piperazine (pH 7.5, 37°C) [Pyrobaculum aerophilum]; 0.04 mM for 1-[bis(4-fluorophenyl)methyl]-4-[(2E)-3-phenylprop-2-en-1-yl]piperazine (pH 7.5, 37°C) [Pyrobaculum aerophilum]; 0.04 mM for 1-[2-(diphenylmethoxy)ethyl]-4-[(2E)-3-phenylprop-2-en-1-yl]piperazine (pH 7.5, 37°C) [Pyrobaculum aerophilum]
Crystal structure: crystal structure of both wild-type and cobalt-substituted enzyme at 1.75 A and 2.20 A resolution, respectively. One metal ion per monomer is present only at the structural site. The co-crystal structure of the NADPH-bound form of the enzyme at 2.35 A resolution shows close structural conservation with horse ADH, despite the lack of a catalytic Zn2+. Modeling of 1-tetralone into the NADPH-bound structure suggests an arginine as a possible catalytic residue [Pyrobaculum aerophilum]
Application: analysis (miniaturized assay for quantitative high-throughput screening, by monitoring NADPH oxidation as a decrease in A340 using a spectrophotometer) [Pyrobaculum aerophilum]
Names used: ADHII [Pyrobaculum aerophilum]; PAE2687 [Pyrobaculum aerophilum]

Husain, S.; Schaetzle, M.; Luedeke, S.; Mueller, M. Unprecedented role of hydronaphthoquinone tautomers in biosynthesis (2014), Angew. Chem. Int. Ed. Engl., 53, 9806-9811 .
Organisms: Pyricularia grisea, Pyricularia grisea ATCC MYA-4617
Protein: MGG_02252 (Q12634) [Pyricularia grisea, Pyricularia grisea ATCC MYA-4617]
Reaction and mechanism: 1-tetralone + NADPH + H+ = 1-tetralol + NADP+ (reaction mechanism, overview) [Pyricularia grisea]
Natural substrates and products: 1,3,6,8-tetrahydroxynaphthalene + NADPH + H+ -> (R)-scytalone + NADP+ [Pyricularia grisea, Pyricularia grisea ATCC MYA-4617]; 1,3,8-trihydroxynaphthalene + NADPH + H+ -> (R)-vermelone + NADP+ [Pyricularia grisea, Pyricularia grisea ATCC MYA-4617]
Substrates and products: 2,3-dihydronaphthalene-1,4-dione + NADPH + H+ -> (S)-4-hydroxy-1-tetralone + NADP+ [Pyricularia grisea, Pyricularia grisea ATCC MYA-4617]; 2,3-epoxy-1,4-naphthoquinone + NADPH + H+ -> (1aS,7R,7aS)-7-hydroxy-7,7a-dihydronaphtho[2,3-b]oxiren-2(1aH)-one + NADP+ [Pyricularia grisea, Pyricularia grisea ATCC MYA-4617]; 2-hydroxy-1,4-naphthoquinone + 2 NADPH + H+ -> (3S,4R)-3,4-dihydroxy-1-tetralone + 2 NADP+ (i.e. lawsone, enzyme T4HNR exhibits high diastereoselectivity (cis/trans99:1), high enantiomeric excess (over 99% ee), and 90% yield. The putative two-step enzymatic formation of cis-ketodiol from 2-hydroxyquinone lawsone does not involve the hydroquinone. Stable 1,4-diketo tautomer intermediate) [Pyricularia grisea]; 2-hydroxy-1,4-naphthoquinone + NADPH + H+ -> cis-3,4-dihydroxy-1-tetralone + NADP+ [Pyricularia grisea]; 5-hydroxy-2,3-dihydronaphthalene-1,4-dione + NADPH + H+ -> (S)-4,8-dihydroxy-1-tetralone + NADP+ [Pyricularia grisea]; flaviolin + NADPH + H+ -> cis-(3S,4R)-4-hydroxyscytalone + NADP+ [Pyricularia grisea]; NADPH-dependent enzymatic reduction of 2-hydroxynaphthoquinones, resulting in 3,4-dihydroxy-1-tetralones, proceeds via the stable 1,4-diketo tautomer of the hydronaphthoquinones. No activity with 1,2,4-trihydroxynaphthalene. Hydronaphthoquinone tautomers play an unprecedented and essential role in the biosynthesis of many natural products and are involved in breaking the redox cycle of quinones-hydroquinones. Menadione epoxide is a poor substrate [Pyricularia grisea, Pyricularia grisea ATCC MYA-4617]
Cofactors: NADPH [Pyricularia grisea]
Function: evolution (enzyme T4HNR is a member of the short-chain dehydrogenases/ reductases (SDR) enzyme family) [Pyricularia grisea]; metabolism (the enzyme plays an integral part in the biosynthesis of 1,8-dihydroxynaphthalene (DHN) melanin, a virulence factor of many filamentous fungi, together with scytalone dehydratase, pathway overview. DHN melanin biosynthesis constitutes a diversity-oriented metabolic network, comprising vicinal ketodiol and 4-hydroxy-1-tetralone biosyntheses as branching points. Polyhydroxynaphthalene reductases are involved in promiscuous reduction reactions, reflecting the idea of a matrix biosynthetic pathway, involvement of polyhydroxynaphthalene reductases in spirodioxynaphthalene biosynthesis) [Pyricularia grisea]; physiological function (the enzyme plays an integral part in the biosynthesis of 1,8-dihydroxynaphthalene (DHN) melanin, a virulence factor of many filamentous fungi, togeher with scytalone dehydratase, pathway overview. Hundreds of metabolites, such as the dalmanols, balticols, 3,4-dihydroxy-1-tetralones, 4-hydroxy-1-tetralones, and spirodioxynaphthalenes are derived from the intermediate polyhydroxynaphthalenes) [Pyricularia grisea]
Names used: MGG_02252 [Pyricularia grisea]; T4HNR [Pyricularia grisea]; tetrahydroxynaphthalene reductase [Pyricularia grisea]